Relations of Homo sapiens CACNA1I in HumanCyc, through Pathway Commons
These relations were computed from reaction records, so a cited paper may support only one of the underlying steps.

CACNA1I catalyses a step that follows the step catalysed by SLC24A1; SLC8A3.
CACNA1I catalyses a step that precedes the step catalysed by SLC24A1; SLC8A3.
CACNA1I controls transport of the chemical calcium(2+).